MYO5A (myosin VA (heavy chain 12, myoxin))
Signalling relations curated in SPIKE. Organism: Homo sapiens.

- Member of: Myo (family)